MNXR197109: reaction in the MetaNetX namespace

Reaction: myo-inositol + galactopinitol A = galactinol + 5D-5-O-methyl-chiro-inositol
Mass and charge balanced.
Compounds:
- myo-inositol (MNXM1105941; chebi:17268), C6H12O6, charge 0, SMILES O[C@H]1[C@H](O)[C@@H](O)[C@H](O)[C@@H](O)[C@H]1O
- galactopinitol A (MNXM17987; chebi:139380), C13H24O11, charge 0, SMILES CO[C@H]1[C@H](O)[C@@H](O[C@H]2O[C@H](CO)[C@H](O)[C@H](O)[C@H]2O)[C@@H](O)[C@H](O)[C@@H]1O
- galactinol (MNXM1371207; metacycM:CPD-458), C12H22O11, charge 0, SMILES OC[C@H]1O[C@H](O[C@H]2[C@H](O)[C@H](O)[C@H](O)[C@@H](O)[C@@H]2O)[C@H](O)[C@@H](O)[C@H]1O
- 5D-5-O-methyl-chiro-inositol (MNXM733659; chebi:28548), C7H14O6, charge 0, SMILES CO[C@H]1[C@H](O)[C@@H](O)[C@@H](O)[C@H](O)[C@@H]1O
EC numbers: 2.4.1

The same reaction in each source database:
- MetaCyc RXN-8277: D-pinitol + galactinol => galactopinitol A + myo-inositol
